MNXR99944: Beta-galactosidase, lysosomal

Reaction: De-Fuc, reducing GlcNAc removed, de-Sia, de-Gal form of PA6 (w/o peptide linkage) + 2 D-Galactose = De-Fuc, reducing GlcNAc removed, de-Sia form of PA6 (w/o peptide linkage) + 2 H2O
Not balanced or not checked.

The same reaction in each source database:
- BiGG GALASE1ly (Beta-galactosidase, lysosomal): 2 D-Galactose + De-Fuc, reducing GlcNAc removed, de-Sia, de-Gal form of PA6 (w/o peptide linkage) = 2 H2O H2O + De-Fuc, reducing GlcNAc removed, de-Sia form of PA6 (w/o peptide linkage)
